Text mining of the figure suggests these Homo sapiens genes: MPND, ITGBL1, ACSM3

Caption: Biosynthetic pathway for the formation of indolactam natural products.
Paper: Expanding the Natural Products Heterologous Expression Repertoire in the Model Cyanobacterium Anabaena sp. Strain PCC 7120: Production of Pendolmycin and Teleocidin B-4. Patrick Videau, et al. ACS Synth Biol. ;9(1):63-75. PMC7384983, Figure 1
Pathway figure: Biosynthetic pathway for the formation of indolactam natural products
